IRAK1BP1
Organism: Homo sapiens
Identifier: Q5VVH5
Protein name: Interleukin-1 receptor-associated kinase 1-binding protein 1

Regulation collected from pathway and interaction resources:
1. IRAK1 (Interleukin-1 receptor-associated kinase 1) acts on IRAK1BP1 [HPRD, InnateDB, Lit-BM-17, PhosphoPoint; PMID 11096118]
2. AR (Androgen receptor) regulates transcription of IRAK1BP1 [HTRIdb; PMID 20610535]
3. Binding partners, no direction known: RELA [HPRD, NetPath; PMID 15485901]

Intercellular roles and location: intracellular
NetPath pathways: Tumor necrosis factor (TNF) alpha